Oxogestone phenpropionate (USAN)
KEGG drug D05308

[Properties]
- Formula: C29H38O3
- Exact mass: 434.2821
- Mol weight: 434.61

[Efficacy]
- Contraceptive

[Targets]
- NR3C3 (PGR)

[Pathways of the targets]
- Oocyte meiosis (hsa04114)
- Progesterone-mediated oocyte maturation (hsa04914)

[Classification]
- Target-based classification of drugs > Nuclear receptors > Estrogen like receptors > 3-Ketosteroid receptor > NR3C3 (PGR)

[Comment]
- Progestin

[Cross-references]
- CAS: 16915-80-3
- PubChem: 47207007
- LigandBox: D05308
- NIKKAJI: J9.060C
